The type I immune response in M
Mycobacteria‐induced granuloma necrosis depends on IRF‐1. Sahar Aly, et al. J Cell Mol Med. 2009 Aug;13(8b):2069-2082. PMC6512360, F9

Schematic representation of the type I immune response in M. avium infection and its transcriptional perturbation in Irf1‐ and Ifnγ‐deficient mice. The pathway components of IFN‐γ induction, signalling and effector functions are shown and assigned to macrophages and T cells as the prime host and effector cells during mycobacterial lung infection. The assignment of genes to the different effector function groups is tentative. Regulation of gene expression during M. avium infection in WT and gene‐deficient mice is depicted as fold change relative to the respective uninfected control in bar plots (WT: grey bars; IRF‐1‐KO: olive bars; IFN‐γ‐KO: orange bars). The corresponding values are listed in Table S3.

Possible Homo sapiens genes, matched automatically to the figure's text: IFNGR1, IFNG, STAT1, STAT2, IRF8, IRF1, IRF7, TH, NOS2, CST7, CTSW, TNF, UBD, GZMK, HIF1A, IRGM, CASP12, CASP7, MMP10, CTSK
Possible Mus musculus genes, matched automatically to the figure's text: Tcra, Ifngr1, Ifng, Stat1, Stat2, Irf8, Irf1, Irf7, Th, Nos2, Cst7, Ctsw, Tnf, Ubd, Gzmk, Hif1a, Casp12, Casp7, Mmp10, Ctsk
